Pathway figure: JAK/STAT signaling pathway is targeted by RVFV NSs protein at different levels
Paper: Large-Scale Chromatin Immunoprecipitation with Promoter Sequence Microarray Analysis of the Interaction of the NSs Protein of Rift Valley Fever Virus with Regulatory DNA Regions of the Host Genome. Rima Benferhat, et al. J Virol. 2012 Oct;86(20):11333-11344. PMC3457170, Fig 4
Automatic matches of the figure's words to Homo sapiens gene names (unchecked): IL22, MAPK8IP3, IRF9, MED14, IFNA14, RNASEL, RNASE1, EIF2S1, EIF2AK4, IFNAR2

Caption: JAK/STAT signaling pathway is targeted by RVFV NSs protein at different levels. The promoter regions of several genes participating in the JAK/STAT signaling pathway were identified during ChIP-on-chip experiments as interacting with NSs (gray ovals). Genes whose expression was statistically significantly downregulated after RVFV ZH infection compared with RVFV ZHΔNSs infection (identified as in ) are shown in gray ovals outlined in red. P, phosphate; IFNAR1, IFN-α/β receptor 1; IRF9, interferon regulatory factor 9; ISRE, interferon-stimulated response element; ISGs, interferon-stimulated genes; PKR, protein kinase R; ERK, extracellular signal-regulated kinase; JNK, Jun N-terminal protein kinase; Mapk8ip3, mitogen-activated protein kinase 8-interacting protein 3.
